PRKRIP1 (PRKR interacting protein 1 (IL11 inducible))
Signalling relations curated in SPIKE. Organism: Homo sapiens.

Interacts with: MAGEA11 (IP) [PMID 16189514]